Pathway: XMP biosynthesis via salvage pathway
Organism: Actinobacillus pleuropneumoniae serotype 5b (strain L20)

Class: Purine metabolism

Sub-pathway: XMP from xanthine
Step 1 of 1: Xanthine-guanine phosphoribosyltransferase, gene gpt (APL_0255), UniProt A3MYX7, EC 2.4.2.-, 2.4.2.22
  guanine + 5-phospho-alpha-D-ribose 1-diphosphate => GMP + diphosphate [RHEA:25424]
  xanthine + 5-phospho-alpha-D-ribose 1-diphosphate => XMP + diphosphate [RHEA:10800]
  hypoxanthine + 5-phospho-alpha-D-ribose 1-diphosphate => IMP + diphosphate [RHEA:17973]
  Cofactors: Mg(2+)
  Location: Cell inner membrane; Peripheral membrane protein
  Function: Purine salvage pathway enzyme that catalyzes the transfer of the ribosyl-5-phosphate group from 5-phospho-alpha-D-ribose 1-diphosphate (PRPP) to the N9 position of the 6-oxopurines guanine and xanthine to form the corresponding ribonucleotides GMP (guanosine 5'-monophosphate) and XMP (xanthosine 5'-monophosphate), with the release of PPi. To a lesser extent, also acts on hypoxanthine.
  Evidence for the pathway: by sequence model
